Source: MetaCyc pathway diagram

Processes:
1. NADPH + H+ + (S)-autumnaline + O2 => NADP+ + (S)-isoandrocymbine + 2 H2O
   catalysed by: autumnaline cytochrome P-450 oxidase (inhibited by CO, a c-type cytochrome, juglone, propiconazole)
2. SAM + (S)-isoandrocymbine => SAH + H+ + O-methylandrocymbine
   catalysed by: isoandrocymbine O-methyltransferase
3. O-methylandrocymbine + O2 => N-formyldemecolcine + H2O
   catalysed by: N-formyldemecolcine deformylase [multifunctional] (inhibited by a c-type cytochrome, CO)
4. N-formyldemecolcine + H2O => formate + demecolcine
   catalysed by: N-formyldemecolcine deformylase [multifunctional]
5. O2 + NADPH + demecolcine + H+ => formaldehyde + deacetylcolchicine + NADP+ + H2O
6. deacetylcolchicine + acetyl-CoA => (S)-colchicine + H+ + coenzyme A
   catalysed by: deacetylcolchicine N-acetyltransferase

This is the pathway colchicine biosynthesis

Identifier: PWY-5846
